Organism: Homo sapiens
Source: TCDB, family

Members (2):
1. MICU1, MICU2

Category: Mitochondrial EF Hand Ca2+ Uniporter Regulator (MICU)